Reaction: N5-phenyl-L-glutamine amidohydrolase
KEGG reaction R11561

[Equation]
N5-Phenyl-L-glutamine + H2O <=> L-Glutamate + Aniline

[Compounds]
* H2O (C00001, H2O)
* L-Glutamate (C00025, C5H9NO4)
* Aniline (C00292, C6H7N)
* N5-Phenyl-L-glutamine (C20843, C11H14N2O3)

[Substrate-product pairs]
* Aniline / N5-Phenyl-L-glutamine (RC00416)

[Enzymes]
* gamma-glutamylanilide hydrolase (EC 3.5.1.123)

[Orthologs]
* gamma-glutamylanilide hydrolase (atdA2, K21287)

[Cross-references]
* RHEA: 50687
